Pathway figure: Macrophage Immunometabolism: A New Approach to Fight Infections
Paper: Modulation of Macrophage Immunometabolism: A New Approach to Fight Infections. Thierry Gauthier, et al. Front Immunol. 2022;13:780839. PMC8825490, F1
Text mining of the figure suggests these Homo sapiens genes: GAPDH, PGK1, PKM, LDHA, FH, OGDH, ACO2, FAS, SLC3A2

Caption: Overview of the main metabolic pathways used by macrophages. There are 5 major pathways used by macrophages to provide energy in cells including glycolysis, TCA (Tricarboxylic acid) cycle, PPP (Pentose phosphate pathway), FAS (Fatty acid synthesis) and FAO (Fatty acid oxidation) and amino acid (Aa) metabolism. These pathways are highly interconnected and are tightly regulated in immune cells, including macrophages. ACLY, ATP citrate lyase; ACO2, Aconitase 2; ATP, Adenosine triphosphate; CPT1, Carnitine palmitoyltransferase 1; CS, Citrate synthase; ENO, Enolase; FH, Fumarase; GAPDH, Glyceraldehyde 3-phosphate dehydrogenase; GLUT1, Glucose transporter 1; HK, Hexokinase; GS, Glutamine synthetase; IDH, Isocitrate dehydrogenase; IDO, Indoleamine 2,3-dioxygenase; LDHA, Lactate dehydrogenase; MCT1, Monocarboxylate transporter 1; MDH, Malate dehydrogenase; NO, Nitric oxide; iNOS, inducible NO synthase; OAA, Oxaloacetate; OGDH, α-ketoglutarate dehydrogenase; OXPHOS, Oxidative phosphorylation; P, Phosphate; PDH, Pyruvate dehydrogenase; PFK1,Phosphofructokinase 1; PGK1, Phosphoglycerate kinase 1; PGI, Phosphoglucoisomerase; PGM, Phosphoglycerate mutase; PKM, Pyruvate kinase muscle isotype; PP, bisphosphate; SAM, S-Adenosyl methionine; SCS, Succinyl coenzyme A synthetase; SDH, Succinate dehydrogenase; SLC, Solute carrier; TDO, Tryptophan 2,3-dioxygenase; TPI1, Triosephosphate isomerase 1.
